# 19-epi-Cathenamine + NADPH + H+ <=> 19-epi-Ajmalicine + NADP+
KEGG reaction R05874

Equation:
19-epi-Cathenamine + NADPH + H+ <=> 19-epi-Ajmalicine + NADP+

Compounds:
- NADPH (C00005, C21H30N7O17P3)
- NADP+ (C00006, C21H29N7O17P3)
- H+ (C00080, H)
- 19-epi-Cathenamine (C11681, C21H22N2O3)
- 19-epi-Ajmalicine (C11683, C21H24N2O3)

Substrate-product pairs:
- NADPH / NADP+ (RC00001)
- 19-epi-Cathenamine / 19-epi-Ajmalicine (RC01478)

Pathways:
- Indole alkaloid biosynthesis (map00901)
- Biosynthesis of secondary metabolites (map01110)

Comment:
- cathenamine reductase
